CCNT1: innate immunity interactions
Curated in InnateDB. Organism: Homo sapiens.

CCNT1 physically associates with CDK9 (physical association). anti tag coimmunoprecipitation, epithelial cell, embryonic kidney cell line, PMID 22012619
CCNT1 physically associates with CDK9 (physical association). anti tag coimmunoprecipitation, epithelial cell, embryonic kidney cell line, PMID 22988298
CCNT1 physically associates with EPSTI1 promoter (physical association; EPSTI1 DNA). chromatin immunoprecipitation assay, epithelial cell, embryonic kidney cell line, PMID 24623795
CCNT1 physically associates with PARP12 promoter (physical association). chromatin immunoprecipitation assay, epithelial cell, embryonic kidney cell line, PMID 24623795